UDP-N-acetyl-alpha-D-glucosamine biosynthesis in Photorhabdus laumondii subsp. laumondii (strain DSM 15139 / CIP 105565 / TT01) (Photorhabdus luminescens subsp. laumondii)

Class: Nucleotide-sugar biosynthesis

Sub-pathway: N-acetyl-alpha-D-glucosamine 1-phosphate from alpha-D-glucosamine 6-phosphate (route II)
Step 2 of 2: Bifunctional protein GlmU, gene glmU (plu0038), UniProt Q7NA96, EC 2.7.7.23, 2.3.1.157
  alpha-D-glucosamine 1-phosphate + acetyl-CoA = N-acetyl-alpha-D-glucosamine 1-phosphate + CoA + H(+) [RHEA:13725]
  N-acetyl-alpha-D-glucosamine 1-phosphate + UTP + H(+) = UDP-N-acetyl-alpha-D-glucosamine + diphosphate [RHEA:13509]
  Cofactors: Mg(2+)
  Location: Cytoplasm
  Evidence for the pathway: by sequence model

Sub-pathway: UDP-N-acetyl-alpha-D-glucosamine from N-acetyl-alpha-D-glucosamine 1-phosphate
Step 1 of 1: Bifunctional protein GlmU, gene glmU (plu0038), UniProt Q7NA96, EC 2.7.7.23, 2.3.1.157
  alpha-D-glucosamine 1-phosphate + acetyl-CoA = N-acetyl-alpha-D-glucosamine 1-phosphate + CoA + H(+) [RHEA:13725]
  N-acetyl-alpha-D-glucosamine 1-phosphate + UTP + H(+) = UDP-N-acetyl-alpha-D-glucosamine + diphosphate [RHEA:13509]
  Cofactors: Mg(2+)
  Location: Cytoplasm
  Function: Catalyzes the last two sequential reactions in the de novo biosynthetic pathway for UDP-N-acetylglucosamine (UDP-GlcNAc). The C-terminal domain catalyzes the transfer of acetyl group from acetyl coenzyme A to glucosamine-1-phosphate (GlcN-1-P) to produce N-acetylglucosamine-1-phosphate (GlcNAc-1-P), which is converted into UDP-GlcNAc by the transfer of uridine 5-monophosphate (from uridine 5-triphosphate), a reaction catalyzed by the N-terminal domain.
  Evidence for the pathway: by sequence model
